Kinetic measurements of one enzymatic reaction
Sus scrofa: carboxylesterase (EC 3.1.1.1), Q29550. Source: Nucleoside ester prodrug substrate specificity of liver carboxylesterase (PMID 16223870).
  - forward direction; tissue liver; pH 7.4, 37 °C; kcat 0.05 ± 0.001667 s^-1, Vmax 2.5e-06 ± 0 mol s^-1 g^-1, Km(5'-L-Isoleucyl-floxuridine) 0.00294 ± 0.00023 M, concentration(5'-L-Isoleucyl-floxuridine) 7.8e-05 to 0.005 M, concentration(unknown compound) 0.044 mg/ml, kcat/Km(5'-L-Isoleucyl-floxuridine) 16.67 M^-1 s^-1

Reaction: H2O + 5'-L-Isoleucyl-floxuridine <-> L-Isoleucine + 5-Fluorodeoxyuridine (SABIO-RK)
MetaNetX Reaction: MNXR131313